oxalate biosynthesis (BRENDA pathway; reactions matched in BKMS-react)

- oxaloacetase (EC 3.7.1.1); isocitrate lyase (EC 4.1.3.1) [Saccharomyces cerevisiae S288C ICL1; Escherichia coli K-12 aceA; Arabidopsis thaliana ICL]; 2,3-Dimethylmalate lyase (EC 4.1.3.32): oxaloacetate + H2O = oxalate + acetate
   note: natural substrates
   ids: KEGG R00338; MetaCyc OXALOACETASE-RXN; BRENDA BR22818
Gene names in square brackets are Swiss-Prot proteins with that EC number.